Organism: Homo sapiens
Cofactors: FAD
EC: 1.4.3.3
Copies in the complex: 2

## Function
Regulates the level of the neuromodulator D-serine in the brain. Has high activity towards D-DOPA and contributes to dopamine synthesis. Could act as a detoxifying agent which removes D-amino acids accumulated during aging. Acts on a variety of D-amino acids with a preference for those having small hydrophobic side chains followed by those bearing polar, aromatic, and basic groups. Does not act on acidic amino acids.

## Reactions catalysed
D-Ornithine + Water + Oxygen => 5-Amino-2-oxopentanoic acid + Ammonia + Hydrogen peroxide
D-Arginine + Water + Oxygen => 2-Oxoarginine + Ammonia + Hydrogen peroxide
D-Proline + Water + Oxygen => 1-Pyrroline-2-carboxylic acid + Ammonia + Hydrogen peroxide
4-Hydroxyproline + Water + Oxygen => 1-Pyrroline-4-hydroxy-2-carboxylate + Ammonia + Hydrogen peroxide
D-Serine => Oxoglutaric acid + Ammonia + Hydrogen peroxide

Enzyme or complex: D-amino-acid oxidase (DAO, UniProt P14920)